Curated chemical-gene interactions, Comparative Toxicogenomics Database
Organism: Alligator mississippiensis

Interactions in context:
- the compound inhibits the reaction [Estradiol binds to ESR1 protein] (PMID 9118873)
- the compound inhibits the reaction [Promegestone binds to PGR protein] (PMID 9118873)

Compound: Chlordecone (MeSH D007631)
